# References for The Pro-Pro-Glu Outer Membrane Porin (PPE) Family (TC 1.B.94)

Ates, L.S., R. Ummels, S. Commandeur, R. van de Weerd, R. van der Weerd, M. Sparrius, E. Weerdenburg, M. Alber, R. Kalscheuer, S.R. Piersma, A.M. Abdallah, M. Abd El Ghany, A.M. Abdel-Haleem, A. Pain, C.R. Jiménez, W. Bitter, and E.N. Houben. (2015). Essential Role of the ESX-5 Secretion System in Outer Membrane Permeability of Pathogenic Mycobacteria. PLoS Genet 11: e1005190.
Boradia, V., A. Frando, and C. Grundner. (2022). The Mycobacterium tuberculosis PE15/PPE20 complex transports calcium across the outer membrane. PLoS Biol 20: e3001906.
Charitou, V., B. Izquierdo Lafuente, E. Habjan, C. Kuijl, J.J. Willemse, W. Bitter, and A. Speer. (2025). PPE51 modulates membrane integrity in. mBio e0104425. [Epub: Ahead of Print]
Ehtram, A., M. Shariq, S. Ali, N. Quadir, J.A. Sheikh, F. Ahmad, T. Sharma, N.Z. Ehtesham, and S.E. Hasnain. (2021). Teleological cooption of Mycobacterium tuberculosis PE/PPE proteins as porins: Role in molecular immigration and emigration. Int. J. Med. Microbiol. 311: 151495.
Pajón, R., D. Yero, A. Lage, A. Llanes, and C.J. Borroto. (2006). Computational identification of β-barrel outer-membrane proteins in Mycobacterium tuberculosis predicted proteomes as putative vaccine candidates. Tuberculosis (Edinb) 86: 290-302.
Sankey, N., H. Merrick, P. Singh, J. Rogers, A. Reddi, S.D. Hartson, and A. Mitra. (2023). Role of the Mycobacterium tuberculosis ESX-4 Secretion System in Heme Iron Utilization and Pore Formation by PPE Proteins. mSphere 8: e0057322.
Wang, Q., H.I.M. Boshoff, J.R. Harrison, P.C. Ray, S.R. Green, P.G. Wyatt, and C.E. Barry, 3rd. (2020). PE/PPE proteins mediate nutrient transport across the outer membrane of. Science 367: 1147-1151.